Molecular mechanism of PI3K/AKT/mTOR and AMPK pathway-mediated mitophagy in NAFLD
Mitophagy as a pivotal axis in non-alcoholic fatty liver disease: From pathogenic mechanisms to therapeutic strategies (Review). Yushu Huang, et al. Mol Med Rep. 2025 Nov;32(5). PMC12409231, F2

Molecular mechanism of PI3K/AKT/mTOR and AMPK pathway-mediated mitophagy in NAFLD. In the development of NAFLD, the PI3K/AKT/mTOR and AMPK signaling pathways are perturbed and ROS levels are elevated due to a high-fat diet and insulin resistance. The PI3K/AKT pathway activates mTOR, while AMPK responds to AMP/ATP changes to influence mTOR. Dysregulated mTOR impacts ULK1/Atg13 and TFEB, disrupting phagophore formation and mitophagy. Impaired mitophagy triggers inflammasome activation, apoptotic bodies and hepatic stellate cell activation, exacerbating NAFLD progression. This figure was created using Biorender software (https://app.biorender.com/). AMPK, AMP-activated protein kinase; NAFLD, non-alcoholic fatty liver disease; ROS, reactive oxygen species; ULK1, Unc-51 like autophagy activating kinase 1; Atg13, autophagy-related protein 13; TFEB, transcription factor EB; LC3, microtubule-associated protein 3; ATG, autophagy-related genes; P, phosphorylation

Possible Homo sapiens genes, matched automatically to the figure's text: MTOR, ATG13, ULK1, TFEB
Possible Mus musculus genes, matched automatically to the figure's text: Mtor, Atg13, Ulk1, Tfeb
